Organism: Mus musculus

Ligands in cell-cell communication lists:
- Geranylgeranyl-PP: listed by MEBOCOST; metabolite enzyme

Receptor: Ggps1
Protein name: Geranylgeranyl pyrophosphate synthase